An enzyme

This enzyme is Transferred to 4.2.1.100.
EC 4.2.1.102
Class: Lyases > Carbon-oxygen lyases > Hydro-lyases

## Comment
* Transferred entry: cyclohexa-1,5-dienecarbonyl-CoA hydratase. Now EC 4.2.1.100, cyclohexa-1,5-dienecarbonyl-CoA hydratase

## History
* EC 4.2.1.102 created 2001, deleted 2001
